Organism: Bacillus subtilis 168
Source: SubtiWiki functional category

Genes and their functions:
- cheV (BSU_14010): control of CheA activity
   product: CheA modulator
   modification: the C-terminal two-component receiver domain is phosphorylated on a Asp residue by cheA [PMID 11553614]
   localization: forms lateral clusters (phosphorylated form), but in the presence of high asparagine concentration (non-phosphorylated form) there is a reversible re-localization to the poles of the cell [PMID 21098025]
- degQ (BSU_31720): regulation of exoenzyme synthesis
   product: pleiotropic regulator
   reaction: stimulates autophosphorylation of degS [PMID 21965392]
- degR (BSU_21940): control of degU activity
   product: positive effector of degU-phosphate stability
   localization: cytoplasm (according to Swiss-Prot)
- epeA (BSU_40150): control of liaR-liaS activity
   product: ABC transporter, ATP-binding protein
   localization: membrane associated (via epeB) [PMID 10092453]
- epeB (BSU_40140): control of liaR-liaS activity
   product: ABC transporter, permease
   localization: cell membrane [PMID 10092453]
- epeE (BSU_40170): control of liaR-liaS activity
   product: radical SAM epimerase
   reaction: epimerization of Val-36 and Ile-44 of epeX to the D-form [PMID 28644475]
   cofactors: two 4Fe-4S clusters [PMID 28644475]; SAM [PMID 28644475]
- epeP (BSU_40160): control of liaR-liaS activity
   product: membrane protease
   reaction: processing of modified epeX, results in mature peptide (residues 33-49) [PMID 28644475]
   localization: cell membrane [PMID 10092453]
- epeX (BSU_40180): conpetition with other bacteria, control of liaR-liaS activity
   product: secreted antimicrobial peptide
   modification: modified (epimerization of Val-36 and Ile-44 to the D-forms) by the radical SAM epimerase epeE [PMID 28644475, 23106164]; processing to the mature modified peptide (epipeptide) by the membrane protease epeP [PMID 28644475]
   localization: extracellular (processing requires epeP, transport by epeA-epeB) [PMID 23106164]
- liaF (BSU_33100): control of liaR activity
   product: negative effector of liaS
   reaction: inhibitor of liaS kinase activity, maintains liaS in the phosphatase state in the absence of the stress signal [PMID 23279150]
   localization: cell membrane (according to UniProt)
- phrA (BSU_12440): control of sporulation initiation
   product: phosphatase (rapA) inhibitor
- phrC (BSU_03780): control of ComA activity
   product: phosphatase (RapC) regulator / competence and sporulation stimulating factor (CSF)
   reaction: binds to rapC, this results in the inability of rapC to interact with comA [PMID 12950917]
- phrE (BSU_25840): control of sporulation initiation
   product: phosphatase (RapE) regulator
- phrF (BSU_37470): control of ComA activity
   product: phosphatase (RapF) regulator
   reaction: binds to rapF, this results in the inability of rapF to interact with comA [PMID 15968044]
- phrG (BSU_40310): control of DegU activity
   product: phosphatase (RapG) regulator
   reaction: binds to rapG, this results in the inability of rapG to interact with degU [PMID 12950930]
- phrH (BSU_06839): control of sporulation initiation
   product: secreted regulator of the activity of phosphatase rapH
   localization: secreted as hexapeptide TDRNTT [PMID 21908671], uptake by the (oppD-oppF)-(oppB-oppC)-oppA ABC transporter [PMID 21908671]
- phrK (BSU_18920): control of comA activity
   product: phosphatase (rapK) regulator
   reaction: inhibits rapK activity [PMID 16816200]
- swrA (BSU_35230): control of degU activity
   product: swarming motility protein
   reaction: interacts with the N-terminal domain of degU to control the activity of degU [PMID 22496484]
   localization: cytoplasm (according to Swiss-Prot)
- swrAA/2 (BSU_35239): essential for swarming differentiation on solid surfaces
   product: swarming motility protein
- walH (BSU_40390): control of cell wall metabolism
   product: negative effector of walK
   localization: cell membrane (according to UniProt), spotty close to the membrane [PMID 21219466]
- walI (BSU_40380): control of cell wall metabolism
   product: negative effector of walK
   localization: cell membrane (according to UniProt), spotty close to the membrane [PMID 21219466]

This is the category Control of response regulators/ other

Parent categories: Information processing > Regulation of gene expression > Transcription factors and their control > Control of two-component response regulators
